Relations of Homo sapiens SNORA74A in Comparative Toxicogenomics Database, through Pathway Commons

SNORA74A is affected by (-)-epigallocatechin 3-gallate [PMID 22079256]; 17beta-estradiol [PMID 23019147]; Arsenic [PMID 18414638]; aflatoxin B1 [PMID 27153756]; cisplatin [PMID 27392435]; formaldehyde [PMID 27905399]; leflunomide [PMID 28988120]; methylisothiazolinone [PMID 31629900]; paracetamol [PMID 22230336]; potassium chromate [PMID 22079256]; sodium arsenite [PMID 29301061]; sunitinib [PMID 31533062]; valproic acid [PMID 29154799]; versicolorin A [PMID 32106047].